Phf21a (MGI:MGI:2384756)
Organism: Mus musculus
Type: Gene Ontology causal activity model

Annotated activities:
- Phf21a has chromatin binding; input Syn1 [PMID 16684532]
- Phf21a acts causally upstream of or within suckling behavior [PMID 16684532]
- Phf21a acts causally upstream of or within negative regulation of transcription by RNA polymerase II [GO_REF:0000008]
Other statements:
- Phf21a (located in nucleus (part of CNS neuron (sensu Vertebrata); part of cerebellum granule cell layer)) [PMID 15325272]
- Phf21a (located in nucleus (part of brain)) [PMID 15325272]
- Phf21a (located in nucleus (part of dentate gyrus layer; part of CNS neuron (sensu Vertebrata))) [PMID 15325272]
- Phf21a (located in nucleus (part of spermatid; part of seminiferous tubule)) [PMID 15325272]
- Phf21a (located in nucleus (part of spermatocyte; part of seminiferous tubule)) [PMID 15325272]
- Phf21a (located in nucleus (part of spermatogonium; part of seminiferous tubule)) [PMID 15325272]
- Phf21a (located in nucleus (part of testis)) [PMID 15325272]
- Phf21a (part of DNA repair complex) [PMID 24190971]
- Phf21a (part of histone deacetylase complex) [GO_REF:0000008]